MNXR132133: reaction in the MetaNetX namespace

Reaction: diphosphate + 4-Oxo-5S-(2Z)-2-penten-1-yl-2-cyclopentene-1-hexanoyl-CoA + AMP = dinor-OPDA + ATP + CoA
Not balanced or not checked.
Compounds:
- diphosphate (MNXM11; chebi:33019), HO7P2, charge -3, SMILES [H]OP(=O)([O-])OP(=O)([O-])[O-]
- 4-Oxo-5S-(2Z)-2-penten-1-yl-2-cyclopentene-1-hexanoyl-CoA (MNXM166467; sabiorkM:28974)
- AMP (MNXM728294; chebi:456215), C10H12N5O7P, charge -2, SMILES NC1=NC=NC2=C1N=CN2[C@@H]1O[C@H](COP(=O)([O-])[O-])[C@@H](O)[C@H]1O
- dinor-OPDA (MNXM166466; chebi:138432), C16H23O3, charge -1, SMILES CC/C=C\C[C@@H]1C(=O)C=C[C@@H]1CCCCCC(=O)[O-]
- ATP (MNXM3; chebi:30616), C10H12N5O13P3, charge -4, SMILES NC1=NC=NC2=C1N=CN2[C@@H]1O[C@H](COP(=O)([O-])OP(=O)([O-])OP(=O)([O-])[O-])[C@@H](O)[C@H]1O
- CoA (MNXM727276; chebi:57287), C21H32N7O16P3S, charge -4, SMILES CC(C)(COP(=O)([O-])OP(=O)([O-])OC[C@H]1O[C@@H](N2C=NC3=C2N=CN=C3N)[C@H](O)[C@@H]1OP(=O)([O-])[O-])[C@@H](O)C(=O)NCCC(=O)NCCS
EC numbers: 6.2.1

The same reaction in each source database:
- SABIO-RK 13557: ATP + Coenzyme A + 4-Oxo-5S-(2Z)-2-penten-1-yl-2-cyclopentene-1-hexanoic acid = Diphosphate + AMP + 4-Oxo-5S-(2Z)-2-penten-1-yl-2-cyclopentene-1-hexanoyl-CoA
